Itfg2 (MGI:MGI:1915450)
GO-CAM causal activity model. Organism: Mus musculus.

Annotated activities:
- Itfg2 has no recorded molecular function [GO_REF:0000015]
- Itfg2 acts causally upstream of or within germinal center B cell differentiation [PMID 23997217]
Other statements:
- Itfg2 (located in cytosol (part of spleen; part of B cell)) [PMID 23997217]
- Itfg2 (located in nucleoplasm (part of spleen; part of B cell)) [PMID 23997217]